KIAA1217 (Homo sapiens): relations recorded in Comparative Toxicogenomics Database
This database curates links between chemicals and genes. Its gene-to-gene pairs are inferred by rule, often only because both genes are linked to the same chemical, so the cited papers may not show a direct effect.

KIAA1217 has its expression controlled by NOG [PMID 27188386].
KIAA1217 has its state changed by AQP7 [PMID 11972053, 32406909]; AQP9 [PMID 11972053, 19341753, 32406909]; AS3MT [PMID 28537708, 32406909]; CTSL [PMID 23968587, 32406909]; GSTO1 [PMID 16930657, 32406909]; PNP [PMID 12928150, 19248796, 32406909]; SLCO1B1 [PMID 16479312, 32406909].
KIAA1217 is affected by 17beta-hydroxy-5alpha-androstan-3-one [PMID 17624924]; Aflatoxin B2 alpha [PMID 30157460]; FR900359 [PMID 37730182]; Lactic Acid [PMID 30851411]; N(alpha)-methyl-L-tryptophan [PMID 31054353]; aflatoxin B1 [PMID 27153756, 30157460]; all-trans-retinoic acid [PMID 21934132]; aristolochic acid A [PMID 33212167]; arsenite(3-) [PMID 32406909]; benzo[a]pyrene [PMID 26238291, 27901495, 30157460]; benzo[e]pyrene [PMID 30157460]; bicalutamide [PMID 17624924]; bisphenol A [PMID 31601247, 36232920]; cadmium atom [PMID 35301059]; caffeine [PMID 35688186]; coumarin [PMID 35688186]; dicrotophos [PMID 28302478]; dorsomorphin [PMID 27188386]; doxorubicin [PMID 29803840]; entinostat [PMID 27188386]; folic acid [PMID 21867686]; fulvestrant [PMID 31601247]; hydralazine [PMID 17183730]; mercury dibromide [PMID 26272509, 27188386]; methapyrilene [PMID 30157460].
KIAA1217 is affected by nickel sulfate [PMID 22714537]; phenylmercury acetate [PMID 26272509, 27188386]; potassium chromate [PMID 22714537]; progesterone [PMID 20864642]; quercetin [PMID 35688186]; sunitinib [PMID 31533062]; temozolomide [PMID 31758290]; trichostatin A [PMID 24935251]; triclosan [PMID 30510588]; valproic acid [PMID 17183730, 23179753, 29154799].
KIAA1217 is in a complex with G3BP1.